Xaliproden (USAN)
KEGG drug D06327

## Properties
- Formula: C24H22F3N
- Exact mass: 381.1704
- Mol weight: 381.43

## Efficacy
- Nootropic, Serotonin 5-HT1A receptor agonist

## Targets
- HTR1A

## Pathways of the targets
- Neuroactive ligand-receptor interaction (hsa04080)
- Serotonergic synapse (hsa04726)

## Classification
- Anatomical Therapeutic Chemical (ATC) classification > N NERVOUS SYSTEM > N07 OTHER NERVOUS SYSTEM DRUGS > N07X OTHER NERVOUS SYSTEM DRUGS > N07XX Other nervous system drugs > N07XX03 Xaliproden
- Target-based classification of drugs > G Protein-coupled receptors > Rhodopsin family > Serotonin > HTR1A

## Comment
- Potentiator of the action and endogenous synthesis of neurotrophin
- ATC code: N07XX03
- Chemical structure group: DG01008

## Cross-references
- CAS: 135354-02-8
- PubChem: 47207984
- ChEBI: 48520
- LigandBox: D06327
- NIKKAJI: J570.504E
